Autosomal Recessive Primary Microcephaly
Organism: Homo sapiens
Source: DisGeNet, disease

Members (20):
1. ANKLE2, ASPM, CDK5RAP2, CDK6, CEP135, CEP152, CEP63, CIT, COPB2, CPAP, KIF14, KNL1, MCPH1, MFSD2A, PHC1, PYCR2, SASS6, STIL, TAF13, WDR62